Reaction: Acyl-[acyl-carrier protein] + sn-3-D-Galactosyl-sn-2-acylglycerol <-> Holo-[acyl-carrier protein] + 1,2-Diacyl-3-beta-D-galactosyl-sn-glycerol (SABIO-RK)